Antagonism, Glucocorticoid hormone receptor
Key event 2220, AOP-Wiki

Level of organisation: Molecular
Upstream events: Binding of antagonist to glucocorticoid hormone receptor

Part of:
- Reduced oligodendrocyte differentiation during neurodevelopment leading to impaired learning and memory (AOP 525, as key event)